# Daglb, diacylglycerol lipase, beta (Mus musculus)

Lipid-related gene in the LIPID MAPS Proteome Database (LMP001715). Gene ID 231871. UniProt Q91WC9.

Synonyms: E330036I19Rik
Alternate names: sn1-specific diacylglycerol lipase beta; DGL-beta
Map Location: 5 G2 5
EC Number: 3.1.1.-
Cofactor: Name=Ca(2+); Xref=ChEBI:CHEBI:29108; Evidence={ECO:0000250};
Function: Catalyzes the hydrolysis of diacylglycerol (DAG) to 2- arachidonoyl-glycerol (2-AG), the most abundant endocannabinoid in tissues. Required for axonal growth during development and for retrograde synaptic signaling at mature synapses (By similarity). {ECO:0000250}.
Similarity: Belongs to the AB hydrolase superfamily. Lipase family. {ECO:0000305}.
Subcellular Location: Cell membrane {ECO:0000250}; Multi-pass membrane protein {ECO:0000250}.
Tissue Specificity: In embryonic brains, it is present in axonal tracts, while in adults it localizes to dendritic fields, correlating with the developmental change in requirement for 2-AG synthesis from the pre- to the postsynaptic compartment (at protein level). {ECO:0000269 PubMed:14610053}.
KEGG pathways: Retrograde endocannabinoid signaling
Reactome pathways: Arachidonate production from DAG; Platelet activation, signaling and aggregation
GO function: hydrolase activity (IEA); metal ion binding (IEA)
GO process: arachidonic acid metabolic process (IMP); lipid catabolic process (IEA); neuroblast proliferation (IMP); neurogenesis (IMP); neurotransmitter biosynthetic process (IMP)
GO component: integral component of membrane (IEA); lysosomal membrane (IEA); plasma membrane (IEA)
Domains: Alpha/Beta hydrolase fold; Fungal lipase-like domain